GDF6 (HGNC:4221)
GO-CAM causal activity model. Organism: Homo sapiens.

Activities:
1. activity of GDF6 [mutant phenotype: PMID 32737436]
   is causally upstream of or within metanephros development [mutant phenotype: PMID 32737436]

Gene products: GDF6